Biotransformation rule bt0072: 1-Carboxy-2-haloaromatic -> 1,2-Dihydroxyaromatic (EAWAG-BBD)

Aerobic Likelihood: Neutral
EAWAG-BBD Reaction(s):
- 2-Chlorobenzoate ([O-]C(=O)c1ccccc1Cl) + NADH + H+ + O2 => Catechol (Oc1ccccc1O) + NAD+ + Cl- + CO2; catalysed by 2-halobenzoate 1,2-dioxygenase (EC 1.14.12.13); reference: Fetzner S, Muller R, Lingens F. Biol Chem Hoppe Seyler (1989) 370(11): 1173-82.
Comments:
Also handles fused rings. All fused aromatic ring products with hydroxyls at 2,3 position are excluded.
Similarities:
bt0005: vic-unsubstituted Aromatic --> vic-Dihydroxyaromatic
bt0255: vic-Dihydrodihydroxyaromatic --> vic-Dihydroxyaromatic
Enzymes whose known reactions match this rule in silico (enviLink): 2-halobenzoate 1,2-dioxygenase (EC 1.14.12.13).